MNXR176146: aggrecanase-1

Reaction: an aggrecan cleavage product (MNXM15777) = aggrecan (MNXM7033)
Not balanced or not checked.
Compounds:
- an aggrecan cleavage product (MNXM15777; metacycM:Aggrecan-Cleavage-products)
- aggrecan (MNXM7033; metacycM:Aggrecan)
EC numbers: 3.4.24.82 (ADAMTS-4 endopeptidase)

The same reaction in each source database:
- ModelSEED rxn22060 (aggrecanase-1; ADAMTS-4 endopeptidase; RXN-11702.c): Aggrecan = Aggrecan-Cleavage-products
